# Ubiquitin/ISG15-conjugating enzyme E2 L6 (gene UBE2L6, UniProt O14933, HMDBP00564, locus 11q12); also called RIG-B, Retinoic acid-induced gene B protein, UbcH8, Ubiquitin carrier protein L6, Ubiquitin-protein ligase L6

Organism: Homo sapiens
Type: enzyme
EC: 2.3.2.23
General function: Involved in acid-amino acid ligase activity
Specific function: Catalyzes the covalent attachment of ubiquitin or ISG15 to other proteins. Functions in the E6/E6-AP-induced ubiquitination of p53/TP53. Promotes ubiquitination and subsequent proteasomal degradation of FLT3.
Domains: UQ_con (PF00179)

## Reactions
Adenosine triphosphate + ubiquitin + protein lysine = Adenosine monophosphate + Pyrophosphate + protein N-ubiquityllysine (experimental data)

## Pathways
Parkinson disease (map05012); protein ubiquitination; Ubiquitin mediated proteolysis (map04120)

## Associated metabolites
Adenosine monophosphate; Pyrophosphate; Adenosine triphosphate; Phosphate

## Gene Ontology
Biological process: innate immune response; negative regulation of type I interferon production; cytokine-mediated signaling pathway; ISG15-protein conjugation; modification-dependent protein catabolic process
Cellular component: cytosol
Function: acid-amino acid ligase activity; ligase activity, forming carbon-nitrogen bonds; ligase activity; catalytic activity; small conjugating protein ligase activity
Molecular function: ISG15 ligase activity; ubiquitin-protein ligase activity
Process: post-translational protein modification; macromolecule metabolic process; metabolic process; regulation of macromolecule metabolic process; regulation of metabolic process; regulation of biological process; biological regulation; protein modification process; macromolecule modification; regulation of protein metabolic process

## References
PMID 14702039, PMID 15489334, PMID 16554811, PMID 10894956, PMID 9153201, PMID 15131269, PMID 11237715, PMID 16428300, PMID 16427630, PMID 16709802, PMID 19928833